Lipopolysaccharide biosynthesis in Rhodopirellula baltica (strain DSM 10527 / NCIMB 13988 / SH1)

Class: Bacterial outer membrane biogenesis

Member: 2-dehydro-3-deoxyphosphooctonate aldolase, gene kdsA (RB6563), UniProt Q7UQ25, EC 2.5.1.55
  D-arabinose 5-phosphate + phosphoenolpyruvate + H2O = 3-deoxy-alpha-D-manno-2-octulosonate-8-phosphate + phosphate [RHEA:14053]
  Location: Cytoplasm
  Evidence for the pathway: by sequence model
Member: 3-deoxy-manno-octulosonate cytidylyltransferase, gene kdsB (RB12690), UniProt Q7UI86, EC 2.7.7.38
  3-deoxy-alpha-D-manno-oct-2-ulosonate + CTP = CMP-3-deoxy-beta-D-manno-octulosonate + diphosphate [RHEA:23448]
  Location: Cytoplasm
  Evidence for the pathway: by sequence model
